Proposed sequence of events linking dietary, plasma and CSF NaCl with salt sensitivity and sodium-sensitive hypertension
Salt sensitivity, endogenous ouabain and hypertension. John M. Hamlyn, et al. Curr Opin Nephrol Hypertens. ;22(1):51-58. PMC3712615, FIGURE 1

Proposed sequence of events linking dietary, plasma and CSF NaCl with salt sensitivity and sodium-sensitive hypertension. In this scheme, short-term increases in CSF [NaCl] are sensed primarily by magnocellular neurons. This activates an AT1R-dependent pathway that raises sympathetic nerve activity and BP. Long-term increase in CSF [NaCl] or angiotensin II activates a slow CNS sequence comprised of aldosterone–MR–ENaCs-EO. Maintained activation of this sequence chronically augments AT1R-mediated signaling and, via mechanisms that are not clear, stimulates peripheral CTS including EO and EO isomers. Maintained elevation of plasma EO increases the arterial expression of NCX1.3, TRPC6, and raises cytosolic Ca2+, myogenic tone, vascular reactivity and BP. In addition, chronic EO suppresses NO-mediated signaling in the renal medulla and helps to reset the pressure–natriuresis relationship. In this model, salt sensitivity originates in the CNS; the blockade of central aldosterone synthesis, MR, ENaC or central EO prevents or abrogates chronic salt-sensitive hypertension. Thus, hypertension will arise as the result of any primary abnormality in any component of the CNS pathway alone, or can be triggered by renal–vascular or renal–tubular abnormalities that lead to net salt retention and increased CSF NaCl. +, amplifying effect;?, uncertain relationship. EO, endogenous ouabain; icv, intracerebroventricular; Ang II, angiotensin II; CNS, central nervous system; CSF, cerebroventricular fluid; PVN, paraventricular nucleus; MR, mineralocorticoid receptor; AT1R, angiotensin II type 1 receptor; LTP, long-term potentiation; ACTH, adrenocorticotropic hormone; AVP, arginine vasopressin; NO, nitric oxide (see text for details and other definitions).
